# transcription factor CP2 and related proteins
KEGG ortholog K09275
Symbol: TFCP2

[Diseases]
* Deafness, autosomal dominant (H00604)
* Posterior polymorphous corneal dystrophy (H00961)
* Van der Woude syndrome (H01927)
* Ectodermal dysplasia/short stature syndrome (H03029)

[Functional classification]
* KEGG Orthology (KO) > Brite Hierarchies > Protein families: genetic information processing > Transcription factors
* Transcription factors > Eukaryotic type > beta-Scaffold factors with minor groove contacts > Grainyhead

[Genes in model organisms]
* Homo sapiens (human): GRHL1, TFCP2L1, GRHL3, TFCP2, UBP1, GRHL2
* Mus musculus (house mouse): Grhl1, Tfcp2, Ubp1, Grhl3, Grhl2, Tfcp2l1
* Drosophila melanogaster (fruit fly): gem, grh
* Caenorhabditis elegans (nematode): grh-1
* Rattus norvegicus (rat): Grhl3, Grhl2, Ubp1, Tfcp2l1, Grhl1, Tfcp2
* Danio rerio (zebrafish): tfcp2, grhl2b, ubp1, grhl1, tfcp2l1, grhl2a, grhl3

[References]
* Huang N and Miller WL. Cloning of factors related to HIV-inducible LBP proteins that regulate steroidogenic factor-1-independent human placental transcription of the cholesterol side-chain cleavage enzyme, P450scc. J Biol Chem 275:2852-8 (2000) doi:10.1074/jbc.275.4.2852
* Ting SB et al. The identification and characterization of human Sister-of-Mammalian Grainyhead (SOM) expands the grainyhead-like family of developmental transcription factors. Biochem J 370:953-62 (2003) doi:10.1042/BJ20021476
